Compound: 16-Methoxytabersonine
KEGG compound C11675

## Properties
- Formula: C22H26N2O3
- Exact mass: 366.1943
- Mol weight: 366.45

## Reactions
- 16-Methoxytabersonine + H2O <=> 16-Methoxy-2,3-dihydro-3-hydroxytabersonine (R05856)
- 16-Hydroxytabersonine + S-Adenosyl-L-methionine <=> 16-Methoxytabersonine + S-Adenosyl-L-homocysteine + H+ (R05885, EC 2.1.1.94)
- 16-Methoxytabersonine + [Reduced NADPH---hemoprotein reductase] + Oxygen <=> (3R)-3-Hydroxy-16-methoxy-1,2-didehydro-2,3-dihydrotabersonine + [Oxidized NADPH---hemoprotein reductase] + H2O (R11810, EC 1.14.14.50)

## Pathways
- Indole alkaloid biosynthesis (map00901)
- Metabolic pathways (map01100)
- Biosynthesis of secondary metabolites (map01110)

## Modules
- Vinblastine biosynthesis, geissoschizine => vinblastine (M00965)

## Classification
- Phytochemical compounds > Alkaloids > Alkaloids derived from tryptophan and anthranilic acid > Indole alkaloids

## Cross-references
- PubChem: 13840
- KNApSAcK: C00024481
- NIKKAJI: J450.691J
